(3R)-N-[(2S)-1-hydroxy-6-[(3R)-3-isocyanobutanamido]hexan-2-yl]-3-isocyanobutanamide biosynthesis

Organisms with evidence: not recorded in this copy
Source: MetaCyc
The source copy stores no step order; order and directions below are inferred from shared metabolites.

Identifier: PWY-8320
Synonyms: isonitrile lipopeptide biosynthesis
Pathway class: Secondary Metabolite Biosynthesis
Expected taxonomic range: Actinobacteria

Reaction steps:
1. a crotonyl-[acp] + glycine + H2O => (R)-3-[(carboxylmethyl)amino]butanoate + a soluble [acyl-carrier protein] + 2 H+ (EC 4.3.2.11; RXN-22663)
   enzyme: crotonyl-[acp] glycyltransferase, gene not recorded
   follows step 7
2. (R)-3-[(carboxylmethyl)amino]butanoate + 2-oxoglutarate + oxygen => (R)-3-{[carboxy(hydroxy)methyl]amino}butanoate + succinate + CO2 (RXN-22658)
   enzyme: (R)-3-[(carboxymethyl)amino]fatty acid oxygenase/decarboxylase, gene not recorded
3. (R)-3-{[carboxy(hydroxy)methyl]amino}butanoate + 2-oxoglutarate + oxygen + H+ => (3R)-3-isocyanylbutanoate + succinate + 2 CO2 + 2 H2O (RXN-22659)
   enzyme: (R)-3-[(carboxymethyl)amino]fatty acid oxygenase/decarboxylase, gene not recorded
4. (3R)-3-isocyanylbutanoate + a soluble [acyl-carrier protein] + ATP => a (3R)-3-isocyanobutanoyl-[acp] + AMP + diphosphate (EC 6.2.1.2; RXN-22664)
   enzyme: (R)-3-isocyanylbutanoate:acyl-carrier protein ligase, gene not recorded
   follows step 1, 6
5. L-lysine + a holo-[L-lysyl-carrier protein] + ATP => an L-lysyl-[L-lysyl-carrier protein] + AMP + diphosphate (EC 6.2.1.an; RXN-22666)
   enzyme: lysine:peptidyl-carrier protein ligase, gene not recorded
   follows step 6
6. an L-lysyl-[L-lysyl-carrier protein] + 2 (3R)-3-isocyanobutanoyl-[acp] + 2 NADPH => (3R)-N-[(2S)-1-hydroxy-6-[(3R)-3-isocyanobutanamido]hexan-2-yl]-3-isocyanobutanamide + a holo-[L-lysyl-carrier protein] + 2 soluble [acyl-carrier protein] + 2 NADP+ (EC 2.3.1.dz; RXN-22665)
   enzyme: isonitrile lipopeptide synthase, gene not recorded
   follows step 4
7. crotonate + a soluble [acyl-carrier protein] + ATP => a crotonyl-[acp] + AMP + diphosphate (EC 6.2.1.2; RXN-22660)
   enzyme: crotonate:acyl-carrier protein ligase, gene not recorded
   follows step 1
